Transcription factor: gl (glass)
Species: Drosophila melanogaster
Database: DroID transcription factor to gene interactions

Targets from REDfly-18-JAN-11 (1):
lz
